SYNPR
Organism: Homo sapiens
Identifier: Q8TBG9
Protein name: Synaptoporin

Regulation collected from pathway and interaction resources:
- AR (Androgen receptor) regulates transcription of SYNPR [HTRIdb; PMID 20610535]

Intercellular roles and location: cell surface, intracellular, transmembrane